Drug: Dihydrocodeine phosphate, dl-methylephedrine hydrochloride and Chlorpheniramine maleate
KEGG drug D04313
Also called: Huscode (TN)

Properties:
Component: Dihydrocodeine phosphate, dl-Methylephedrine hydrochloride, Chlorpheniramine maleate

Efficacy:
Antitussive

Metabolism:
Enzyme: UGT2B7, UGT2B4; CYP3A4, CYP2D6

Class:
Metabolizing enzyme substrate
DG01644  CYP2D6 substrate
DG01633  CYP3A/CYP3A4 substrate
DG02913  CYP3A4 substrate
DG02924  UGT substrate
DG03189  UGT2B4 substrate
DG03190  UGT2B7 substrate

Classification:
Anatomical Therapeutic Chemical (ATC) classification > R RESPIRATORY SYSTEM > R06 ANTIHISTAMINES FOR SYSTEMIC USE > R06A ANTIHISTAMINES FOR SYSTEMIC USE > R06AB Substituted alkylamines > R06AB54 Chlorphenamine, combinations
Therapeutic category of drugs in Japan > 2  Agents affecting individual organs > 22  Respiratory organ agents > 222  Antitussives > 2229  Others
Drug groups > Metabolizing enzyme substrate > DG01644  CYP2D6 substrate
Drug groups > Metabolizing enzyme substrate > DG01633  CYP3A/CYP3A4 substrate > DG02913  CYP3A4 substrate
Drug groups > Metabolizing enzyme substrate > DG02924  UGT substrate > DG03189  UGT2B4 substrate
Drug groups > Metabolizing enzyme substrate > DG02924  UGT substrate > DG03190  UGT2B7 substrate
Drug metabolizing enzymes and transporters [br08309.html] > Drug metabolizing enzymes

Comment:
Dihydrocodeine phosphate is metabolized by UGT2B7, UGT2B4 with some contribution from CYP3A4 and CYP2D6.
Therapeutic category: 2229
ATC code: R06AB54
Product: D04313<JP>

Cross-references:
PubChem: 17398050
